Thiamine-responsive megaloblastic anemia
KEGG disease H01183
Category: Inherited metabolic disease

Thiamine-responsive megaloblastic anemia (TRMA), also known as Rogers syndrome, is a rare autosomal recessive inherited disorder characterized by megaloblastic anemia, diabetes mellitus, and progressive sensorineural deafness, due to mutations in SLC19A2, encoding a high-affinity thiamine transporter protein. In addition to the cardinal components, other findings are also reported in TRMA syndrome including congenital heart disease, arrhythmias, cardiomyopathy, retinal degeneration, optic atrophy, situs inversus, aminoaciduria, and stroke.

Genes
  SLC19A2 (solute carrier family 19 member 2)

Pathways
  Vitamin digestion and absorption (hsa04977)

Classification
  Human diseases > Cardiovascular diseases > Hematologic diseases
  Human diseases in ICD-11 classification > 05 Endocrine, nutritional or metabolic diseases > Metabolic disorders > Disorders of metabolite absorption or transport > 5C63  Disorders of vitamin or non-protein cofactor absorption or transport

Cross-references
  ICD-11: 5C63.Y
  ICD-10: D53.1
  OMIM: 249270

References
  Aycan Z et al. Thiamine-responsive megaloblastic anemia syndrome with atrial standstill: a case report. J Pediatr Hematol Oncol 33:144-7 (2011) doi:10.1097/MPH.0b013e31820030ae
  Neufeld EJ et al. Thiamine-responsive megaloblastic anemia syndrome: a disorder of high-affinity thiamine transport. Blood Cells Mol Dis 27:135-8 (2001) doi:10.1006/bcmd.2000.0356
  Bay A et al. Thiamine-responsive megaloblastic anemia syndrome. Int J Hematol 92:524-6 (2010) doi:10.1007/s12185-010-0681-y
